EC 4.2.3.B28: tetramethyl-(3-methylidenepentenyl)-octahydronaphthalene synthase (BRENDA)
Reaction: tuberculosinyl diphosphate = (4aS,5R,6S)-1,1,5,6-tetramethyl-5-(3-methylidenepent-4-en-1-yl)-1,2,3,4,4a,5,6,7-octahydronaphthalene + diphosphate
Class: Lyases > Carbon-oxygen lyases > Acting on phosphates
Synonyms: Cyc2, diterpene cyclase-2

Nakano, C.; Hoshino, T.; Sato, T.; Toyomasu, T.; Dairi, T.; Sassa, T. Substrate specificity of the CYC2 enzyme from Kitasatospora griseola: production of sclarene, biformene and novel bicyclic diterpenes by the enzymatic reactions of labdane- and halimane-type diterpene diphosphates (2010), Tetrahedron Lett., 51, 125-128.
Organisms: Kitasatospora griseola
Protein: cyc2 (Q9AJE3)
Reaction and mechanism: tuberculosinyl diphosphate = (4aS,5R,6S)-1,1,5,6-tetramethyl-5-(3-methylidenepent-4-en-1-yl)-1,2,3,4,4a,5,6,7-octahydronaphthalene + diphosphate (compound has not been found in nature)
Substrates and products: tuberculosinyl diphosphate -> (4aS,5R,6S)-1,1,5,6-tetramethyl-5-(3-methylidenepent-4-en-1-yl)-1,2,3,4,4a,5,6,7-octahydronaphthalene + diphosphate (product: yield about 50%. Compound has not been found in nature)
Metals and ions: Mg2+ (presence is essential for enzymic activity)
pH optimum: 6.8; 7.5 (assay at)
pH range: 6.8-7.5
Temperature optimum: 30 °C (assay at); 50 °C
Names used: Cyc2 (ambiguous); diterpene cyclase-2 (ambiguous)